MNXR117019: glucuronate-2-sulfatase

Reaction: H(+) + sulfate + a [heparan-sulfate]-beta-D-glucuronate = a [heparan-sulfate]-2-O-sulfo-beta-D-glucuronate + H2O
Mass and charge balanced.
Compounds:
- H(+) (MNXM1; mnx:PROTON), H, charge 1, SMILES [H+]
- sulfate (MNXM58; chebi:16189), O4S, charge -2, SMILES O=S(=O)([O-])[O-]
- a [heparan-sulfate]-beta-D-glucuronate (MNXM741636; metacycM:Heparan-sulfate-D-glucuronate), C12H17NO14S*2, charge -2, SMILES [*]O[C@@H]1O[C@H](C(=O)[O-])[C@@H](O[C@H]2O[C@H](CO)[C@@H](O[*])[C@H](O)[C@H]2NS(=O)(=O)[O-])[C@H](O)[C@H]1O
- a [heparan-sulfate]-2-O-sulfo-beta-D-glucuronate (MNXM741645; metacycM:Heparan-sulfate-GlcA2S), C12H16NO17S2*2, charge -3, SMILES [*]O[C@@H]1O[C@H](C(=O)[O-])[C@@H](O[C@H]2O[C@H](CO)[C@@H](O[*])[C@H](O)[C@H]2NS(=O)(=O)[O-])[C@H](O)[C@H]1OS(=O)(=O)[O-]
- H2O (WATER; mnx:WATER), H2O, charge 0, SMILES [H]O[H]
EC numbers: 3.1.6.18 (glucuronate-2-sulfatase)

The same reaction in each source database:
- MetaCyc RXN-11571: a [heparan-sulfate]-2-O-sulfo-beta-D-glucuronate + H2O => a [heparan-sulfate]-beta-D-glucuronate + sulfate + H+
